Caption: Proposed Pathways for Phe Synthesis.Phe is synthesized from prephenate via either arogenate or PPY. PAT, 2.6.1.57; ADT, 4.2.1.91; PDT, prephenate dehydratase; AT, aminotransferase.
Paper: Identification of Genes in the Phenylalanine Metabolic Pathway by Ectopic Expression of a MYB Transcription Factor in Tomato Fruit. Valeriano Dal Cin, et al. Plant Cell. 2011 Jul;23(7):2738-2753. PMC3226207, Figure 1
Pathway figure: Proposed Pathways for Phe Synthesis.Phe is synthesized from prephenate via either arogenate or PPY
